Pathway: peptidyl-diphthamide biosynthesis
Organism: Methanosarcina acetivorans (strain ATCC 35395 / DSM 2834 / JCM 12185 / C2A)

Class: Protein modification

Member: Diphthine synthase, gene dphB (MA_1370), UniProt Q8TR14, EC 2.1.1.98
  2-[(3S)-amino-3-carboxypropyl]-L-histidyl-[translation elongation factor 2] + 3 S-adenosyl-L-methionine = diphthine-[translation elongation factor 2] + 3 S-adenosyl-L-homocysteine + 3 H(+) [RHEA:36415]
  Function: S-adenosyl-L-methionine-dependent methyltransferase that catalyzes the trimethylation of the amino group of the modified target histidine residue in translation elongation factor 2 (EF-2), to form an intermediate called diphthine. The three successive methylation reactions represent the second step of diphthamide biosynthesis.
  Evidence for the pathway: by sequence model
